Relations of Homo sapiens TPT1-AS1 in Comparative Toxicogenomics Database, through Pathway Commons
This database curates links between chemicals and genes. Its gene-to-gene pairs are inferred by rule, often only because both genes are linked to the same chemical, so the cited papers may not show a direct effect.

TPT1-AS1 has its expression controlled by NOG [PMID 27188386].
TPT1-AS1 is affected by Copper [PMID 20971185]; Lactic Acid [PMID 30851411]; benzo[a]pyrene [PMID 27901495, 32234424]; cisplatin [PMID 27392435]; dorsomorphin [PMID 27188386]; entinostat [PMID 26272509, 27188386]; gold molecular entity [PMID 34973136]; sodium arsenite [PMID 34032870]; sunitinib [PMID 31533062]; valproic acid [PMID 23179753, 25192806, 25979313, 26272509, 27188386, 28001369].